1,6-anhydro-N-acetylmuramate degradation in Pseudomonas putida (strain ATCC 47054 / DSM 6125 / CFBP 8728 / NCIMB 11950 / KT2440)

Class: Amino-sugar metabolism

Member: Anhydro-N-acetylmuramic acid kinase, gene anmK (PP_0434), UniProt Q88QQ4, EC 2.7.1.170
  1,6-anhydro-N-acetyl-beta-muramate + ATP + H2O = N-acetyl-D-muramate 6-phosphate + ADP + H(+) [RHEA:24952]
  Function: Catalyzes the specific phosphorylation of 1,6-anhydro-N-acetylmuramic acid (anhMurNAc) with the simultaneous cleavage of the 1,6-anhydro ring, generating MurNAc-6-P (By similarity). Is required for the utilization of anhMurNAc either imported from the medium or derived from its own cell wall murein, and thus plays a role in cell wall recycling. Contributes to intrinsic fosfomycin resistance in P.putida (PubMed:23831760).
  Evidence for the pathway: experimental (PMID:23831760)
